MNXR110484: R06724

Reaction: sym-homospermidine = Trachelanthamidine
Not balanced or not checked.

The same reaction in each source database:
- KEGG R06724: sym-Homospermidine <=> Trachelanthamidine
- ModelSEED rxn04555 (R06724): Homospermidine = Trachelanthamidine
